Reaction: UDP-N-acetyl-D-glucosamine + G13026 <=> UDP + G13028
KEGG reaction R07621

Equation:
UDP-N-acetyl-D-glucosamine + G13026 <=> UDP + G13028

Pathways:
* Mannose type O-glycan biosynthesis (map00515)
* Metabolic pathways (map01100)

Enzymes:
* (EC 2.4.1.-)

Orthologs:
* mannosyl alpha-1,6-glycoprotein beta-1,6-N-acetyl-glucosaminyltransferase, isozyme B (MGAT5B, K09661): human MGAT5B

Cross-references:
* RHEA: 56255 56259

References:
* Inamori K et al. N-Acetylglucosaminyltransferase IX acts on the GlcNAc beta 1,2-Man alpha 1-Ser/Thr moiety, forming a 2,6-branched structure in brain O-mannosyl glycan. J Biol Chem 279:2337-40 (2004) PMID:14617637
